L-tryptophan degradation via pyruvate pathway in Vibrio cholerae serotype O1 (strain ATCC 39315 / El Tor Inaba N16961)

Class: Amino-acid degradation

Sub-pathway: indole and pyruvate from L-tryptophan
Step 1 of 1: Tryptophanase, gene tnaA (VC_A0161), UniProt Q9KN05, EC 4.1.99.1
  L-tryptophan + H2O = indole + pyruvate + NH4(+) [RHEA:19553]
  Cofactors: pyridoxal 5'-phosphate
